MNXR161263: Phospholipid: diacylglycerol acyltransferase (16:1(9Z)/20:5(5Z,8Z,11Z,14Z,17Z)/20:5(5Z,8Z,11Z,14Z,17Z))

Reaction: 1,2-Diacyl-sn-glycerol(16:1(9Z)/20:5(5Z,8Z,11Z,14Z,17Z)) + Phosphatidylcholine(18:0/20:5(5Z,8Z,11Z,14Z,17Z)) = 1-18:0-2-lysophosphatidylcholine + Triacylglycerol (16:1(9Z)/20:5(5Z,8Z,11Z,14Z,17Z)/20:5(5Z,8Z,11Z,14Z,17Z))
Not balanced or not checked.
Compounds:
- 1,2-Diacyl-sn-glycerol(16:1(9Z)/20:5(5Z,8Z,11Z,14Z,17Z)) (MNXM1091529; biggM:12dgr1619Z205n3)
- Phosphatidylcholine(18:0/20:5(5Z,8Z,11Z,14Z,17Z)) (MNXM1093759; biggM:pc180205n3)
- 1-18:0-2-lysophosphatidylcholine (MNXM1091651; biggM:1agpc180)
- Triacylglycerol (16:1(9Z)/20:5(5Z,8Z,11Z,14Z,17Z)/20:5(5Z,8Z,11Z,14Z,17Z)) (MNXM1094210; biggM:tag1619Z205n3205n3)

The same reaction in each source database:
- BiGG PLDAGAT_HDE_EPA_EPA_PC_4_c (Phospholipid: diacylglycerol acyltransferase (16:1(9Z)/20:5(5Z,8Z,11Z,14Z,17Z)/20:5(5Z,8Z,11Z,14Z,17Z))): 1-18:0-2-lysophosphatidylcholine + Triacylglycerol (16:1(9Z)/20:5(5Z,8Z,11Z,14Z,17Z)/20:5(5Z,8Z,11Z,14Z,17Z)) = 1,2-Diacyl-sn-glycerol(16:1(9Z)/20:5(5Z,8Z,11Z,14Z,17Z)) + Phosphatidylcholine(18:0/20:5(5Z,8Z,11Z,14Z,17Z))
